SoxR regulon
Erythrobacter litoralis HTCC2594, RegPrecise 3

Biological process: Superoxide stress response
Effector: Paraquat
Regulator family: MerR
Regulator locus tag: ELI_02950
Regulog: SoxR - Sphingomonadales
Regulator type: Transcription factor
Regulation mode: activator (repressor)
Size: 1 genes in 1 operons
Method: comparative genomics reconstruction; positions are relative to the first gene's start codon

Regulated operons:
- PF00903. Site: ACCTCAAGTCAGCTTGAGGT at -113 (score 6.2). Genes: PF00903 (ELI_02955): Glyoxalase/bleomycin resistance protein/dioxygenase.
